Indolin-2-one
KEGG compound C12312

## Properties
- Formula: C8H7NO
- Exact mass: 133.0528
- Mol weight: 133.15

## Reactions
- Indole + [Reduced NADPH---hemoprotein reductase] + Oxygen <=> Indolin-2-one + [Oxidized NADPH---hemoprotein reductase] + H2O (R07403, EC 1.14.14.153)
- Indolin-2-one + [Reduced NADPH---hemoprotein reductase] + Oxygen <=> 3-Hydroxyindolin-2-one + [Oxidized NADPH---hemoprotein reductase] + H2O (R07421, EC 1.14.14.157)

## Pathways
- Benzoxazinoid biosynthesis (map00402)
- Biosynthesis of various plant secondary metabolites (map00999)
- Metabolic pathways (map01100)
- Biosynthesis of secondary metabolites (map01110)

## Modules
- Benzoxazinoid biosynthesis, indoleglycerol phosphate => DIMBOA-glucoside (M00952)

## Cross-references
- PubChem: 582703
- ChEBI: 31697
- PDB-CCD: W6P[PDBj]
- J-GLOBAL: J1.393E
